NCOR2
Type: protein
Organism: Homo sapiens
Identifier: Q9Y618
Protein name: Nuclear receptor corepressor 2

Curated causal relations that act on it:
1. SIRT1 (NAD-dependent protein deacetylase sirtuin-1) up-regulates NCOR2.
  Evidence (PMID 22395773; Homo sapiens): In differentiated adipocyte cell lines, SIRT1 inhibits adipogenesis and enhances fat mobilization through lipolysis by suppressing the activity of PPARγ. SIRT1 achieves this by promoting the assembly of a corepressor complex, involving NCoR1 and SMRT, on the promoters of PPARγ target genes to repress their transcription.
2. NR0B1 (Nuclear receptor subfamily 0 group B member 1) up-regulates the activity of NCOR2 by binding.
  Evidence (PMID 19237537; Homo sapiens, NCI-H295R cell): The in vivo existence of an SF-1 corepressor complex consisting of DAX-1, RNF31, and SMRT at the steroidogenic promoters of the human StAR and CYP19 genes. We demonstrate that RNF31 is necessary for the stable association of the DAX-1 corepressor complex with chromatin-bound SF-1, thereby inhibiting the recruitment of coactivators and Pol II and controlling basal transcription levels of SF-1 target genes.
3. SNW1 (SNW domain-containing protein 1) down-regulates NCOR2 by binding.
  Evidence (PMID 10713164; Homo sapiens, myoblast, muscle): We present evidence that skip interacts with the cbf1 corepressor complex and that skip has a role in orchestrating the conversion of cbf1 from an smrt-hdac-tethered transcriptional repressor to a notchic-tethered activation complex.
4. CAMK2A (Calcium/calmodulin-dependent protein kinase type II subunit alpha) down-regulates NCOR2 by phosphorylation at Ser2426 (ASGDRPPsVSSVHSE).
  Evidence (PMID 22888005; Homo sapiens): We demonstrated that camkii directly bound and phosphorylated smrt at ser-1407, thereby facilitating smrt translocation from the nucleus to the cytoplasm and proteasome-dependent degradation.
5. CAMK2G (Calcium/calmodulin-dependent protein kinase type II subunit gamma) down-regulates NCOR2 by phosphorylation at Ser2407 (AKVSGRPsSRKAKSP).
  Evidence (PMID 22888005; Homo sapiens): The kinase activity of camkii was essential for the activation of notch signaling. We also determined that camkii could enhance the association between notch1-ic and rbp-jk. Furthermore, the physical association between rbp-jk and smrt was substantially suppressed by camkii. We demonstrated that camkii directly bound and phosphorylated smrt at ser-1407, thereby facilitating smrt translocation from the nucleus to the cytoplasm and proteasome-dependent degradation.
6. CDK2 (Cyclin-dependent kinase 2) down-regulates the activity of NCOR2 by phosphorylation.
  Evidence (PMID 18838553; Homo sapiens): Cdk2 and Pin1 negatively regulate the transcriptional corepressor SMRT. Cdk2 phosphorylates SMRT at consensus Cdk motifs to generate Pin1 binding sites and consequently targets SMRT for degradation, the latter also requiring the PPIase activity of Pin1 (XREF_FIG).
7. CHUK (Inhibitor of nuclear factor kappa-B kinase subunit alpha) down-regulates NCOR2 by phosphorylation at Ser2407 (AKVSGRPsSRKAKSP); acting in IKK-complex.
  Evidence (PMID 15494311; Homo sapiens; Translocation from Nucleus to Cytoplasm): Nf-kappab transcription requires ikkalpha to phosphorylate smrt on chromatin, stimulating the exchange of corepressor for coactivator complexes. Ikk directly phosphorylates smrt to stimulate nuclear export. Ikkalpha orchestrates smrt derepression, a prerequisite for nf-kappab transcription and survival.
8. IKK-complex (complex: IKBKB, CHUK, IKBKG) down-regulates NCOR2 by phosphorylation at Ser2407 (AKVSGRPsSRKAKSP).
  Evidence (PMID 15494311; Homo sapiens; Translocation from Nucleus to Cytoplasm): Nf-kappab transcription requires ikkalpha to phosphorylate smrt on chromatin, stimulating the exchange of corepressor for coactivator complexes. Ikk directly phosphorylates smrt to stimulate nuclear export. Ikkalpha orchestrates smrt derepression, a prerequisite for nf-kappab transcription and survival.
9. FLT3 (Receptor-type tyrosine-protein kinase FLT3) down-regulates the activity of NCOR2 by relocalization (indirect).
  Evidence (PMID 14982881; Mus musculus): We report here that the Flt3-ITD interferes with the transcriptional and biologic action of the PLZF transcriptional repressor. In the presence of Flt3-ITD, PLZF-SMRT interaction was reduced, transcriptional repression by PLZF was inhibited, and PLZF-mediated growth suppression of leukemia cells was partially blocked. Furthermore, overexpression of Flt3-ITD led to a partial relocalization of SMRT protein from the nucleus to the cytoplasm.
10. RELA (Transcription factor p65) down-regulates the activity of NCOR2 by relocalization.
  Evidence (PMID 14982881; Mus musculus): Furthermore, overexpression of Flt3-ITD led to a partial relocalization of SMRT protein from the nucleus to the cytoplasm. This indicates that shuttling of p65 was necessary for Flt3-ITD-mediated SMRT nuclear export.